Reaction: H2O + Gly-Gly-Arg-7-Amino-4-methylcoumarin <-> Gly-Gly-Arg + 7-Amino-4-methylcoumarin (SABIO-RK)

Homo sapiens: Serine endopeptidases (EC 3.4.21).
  Gly-Gly-Arg-7-Amino-4-methylcoumarin + H2O => 7-Amino-4-methylcoumarin + Gly-Gly-Arg; rate law Michaelis-Menten; recombinant; pH 7.3, 37 °C; Km(Gly-Gly-Arg-7-Amino-4-methylcoumarin) 0.000455 ± 3e-05 M, concentration(unknown compound) 1.2e-08 M, kcat/Km(Gly-Gly-Arg-7-Amino-4-methylcoumarin) 238.3 M^-1 s^-1, concentration(Gly-Gly-Arg-7-Amino-4-methylcoumarin) 6e-05 to 0.003 M, kcat 0.1083 s^-1